dimethylargininase
EC 3.5.3.18
Class: Hydrolases > Acting on carbon-nitrogen bonds, other than peptide bonds > In linear amidines
Systematic name: Nomega,Nomega'-dimethyl-L-arginine dimethylamidohydrolase
Also called: dimethylarginine dimethylaminohydrolase; NG,NG-dimethylarginine dimethylaminohydrolase; NG,NG-dimethyl-L-arginine dimethylamidohydrolase; omega,omega'-di-N-methyl-L-arginine dimethylamidohydrolase; Nomega,Nomega'-methyl-L-arginine dimethylamidohydrolase (incorrect)

## Reaction
* Nomega,Nomega'-dimethyl-L-arginine + H2O = dimethylamine + L-citrulline

## Reactions in KEGG
* NG,NG-Dimethyl-L-arginine + H2O <=> Dimethylamine + L-Citrulline (R02513)

## Substrates
* Nomega,Nomega-dimethyl-L-arginine; H2O

## Products
* dimethylamine; L-citrulline

## Comment
* Also acts on Nomega-methyl-L-arginine.

## Orthologs
* dimethylargininase (DDAH, ddaH, K01482): human DDAH2, DDAH1

## History
* EC 3.5.3.18 created 1992

## References
* Ogawa T et al. Purification and properties of a new enzyme, NG,NG-dimethylarginine dimethylaminohydrolase, from rat kidney. J Biol Chem 264:10205-9 (1989) PMID:2722865
